Reaction catalysed:
- L-lysine + O2 = 5-aminopentanamide + CO2 + H2O
Rhea reactions: L-lysine + O2 = 5-aminopentanamide + CO2 + H2O (RHEA:14601)
Cofactors recorded on its proteins: FAD (2)

Swiss-Prot proteins (2 in 2 organisms):
- Pseudomonas putida (strain ATCC 47054 / DSM 6125 / CFBP 8728 / NCIMB 11950 / KT2440): davB (Q88QV1)
- Pseudomonas sp. (strain AIU 813): laao (W6JQJ6)

This is EC 1.13.12.2, lysine 2-monooxygenase.
Other names: lysine oxygenase
Class: Oxidoreductases (EC 1.-.-.-) > Acting on single donors with incorporation of molecular oxygen (oxygenases). The oxygen incorporated need not be derived from O2 (EC 1.13.-.-) > With incorporation of one atom of oxygen (internal monooxygenases or internal mixed function oxidases) (EC 1.13.12.-)
Comments:
- Also acts on other diamino acids.
